Reaction: a nucleoside 2',3'-cyclic phosphate (MNXM726014) + H2O (WATER) = Nucleoside 3'-phosphate (MNXM726504)
Not balanced or not checked.
Compounds:
- a nucleoside 2',3'-cyclic phosphate (MNXM726014; chebi:66954), C5H7O6P*, charge -1, SMILES [*][C@@H]1O[C@H](CO)[C@H]2OP(=O)([O-])O[C@H]21
- H2O (WATER; mnx:WATER), H2O, charge 0, SMILES [H]O[H]
- Nucleoside 3'-phosphate (MNXM726504; keggC:C03419), C5H10O7P*, charge 0, SMILES [*][C@@H]1O[C@H](CO)[C@@H](OP(=O)(O)O)[C@H]1O

The same reaction in each source database:
- KEGG: 2',3'-Cyclic nucleotide + H2O <=> Nucleoside 3'-phosphate

Names: nucleoside-2',3'-cyclic-phosphate 3'-nucleotidohydrolase; 2',3'-cyclic-nucleotide 2'-phosphodiesterase
EC numbers: 3.1.4.16 (2',3'-cyclic-nucleotide 2'-phosphodiesterase)
Source identifiers: KEGG R03423
MetaNetX MNXR148153
